# TRIM69 (tripartite motif containing 69)

Organism: Homo sapiens
Source: UbiBrowser, known E3 ligase substrates

E3 family: RING

Substrates (1):
- TP53 (tumor protein p53): In conclusion, we provide the first demonstration that Foxo3a is a potential transcription factor for TRIM69, and TRIM69 induces p53 ubiquitination; PMID 30844644
